EC 4.2.1.27: acetylenecarboxylate hydratase (BRENDA)
Reaction: 3-Oxopropanoate = propynoate + H2O
Class: Lyases > Carbon-oxygen lyases > Hydro-lyases
Synonyms: acetylenemonocarboxylic acid hydrase, dehydratase, malonate semialdehyde, EC 4.2.1.71, malonate semialdehyde dehydratase, malonate semialdehyde dehydratase, malonate semialdehyde, malonate-semialdehyde dehydratase
KEGG pathways: Butanoate metabolism; Propanoate metabolism; beta-Alanine metabolism

Protein:
- Pseudomonas sp. [Yamada 1959]

Substrates and products:
- propynoate + H2O -> 3-oxopropanoate (i.e. acetylenemonocarboxylate); Pseudomonas sp. [Yamada 1959]

Inhibitors (-):
- Cl-; Pseudomonas sp. [Yamada 1959]
- diethanolamine; Pseudomonas sp. [Yamada 1959]
- ethanolamine; Pseudomonas sp. [Yamada 1959]
- NaCN; Pseudomonas sp. [Yamada 1959]
- NO3-; Pseudomonas sp. [Yamada 1959]
- PCMB; Pseudomonas sp. [Yamada 1959]
- SO42-; Pseudomonas sp. [Yamada 1959]
- Tris; Pseudomonas sp. [Yamada 1959]

KM:
- 40.08 mM for propynoate; Pseudomonas sp. [Yamada 1959]

Specific activity:
- 38 µmol/min/mg; Pseudomonas sp. [Yamada 1959]

pH optimum:
- 8; Pseudomonas sp. [Yamada 1959]

pH range:
- 6.4-8.8 (pH 6.4: about 55% of maximal activity, pH 8.8: about 35% of maximal activity); Pseudomonas sp. [Yamada 1959]

pH stability:
- 7 (3°C, 18 h, enzyme in dilute solution, 18 h, 20% loss of activity); Pseudomonas sp. [Yamada 1959]

Storage:
- -15°C, stable at; Pseudomonas sp. [Yamada 1959]
- 3°C, pH 7-8, 18 h, enzyme in dilute solution, 18 h, 20% loss of activity; Pseudomonas sp. [Yamada 1959]

References:
[Yamada 1959] Yamada, E.W.; Jakoby, W.B. Enzymatic utilization of acetylenic compounds. II. Acetylenemonocarboxylc acid hydrase (1959), J. Biol. Chem., 234, 941-945.